Zinc lactate
KEGG compound C17389

[Properties]
Formula: C6H10O6Zn
Exact mass: 241.9769
Mol weight: 243.549

[Classification]
Risk category of Japanese OTC drugs > Third-class OTC drugs > Inorganic and organic chemicals > Zinc lactate

[Cross-references]
CAS: 16039-53-5
PubChem: 96023742
ChEBI: 81053
NIKKAJI: J268.522A
